Relations of Homo sapiens COMTD1 in Comparative Toxicogenomics Database, through Pathway Commons
This database curates links between chemicals and genes. Its gene-to-gene pairs are inferred by rule, often only because both genes are linked to the same chemical, so the cited papers may not show a direct effect.

COMTD1 has its expression controlled by ESR2 [PMID 20884965]; NOG [PMID 27188386]; PPARA [PMID 19710929].
COMTD1 is affected by (+)-catechin [PMID 24763279]; (-)-demecolcine [PMID 23649840]; 2,2',5,5'-tetrachlorobiphenyl [PMID 36804509]; Arsenic [PMID 32525701]; Vincristine [PMID 23649840]; acrylamide [PMID 32763439]; all-trans-retinoic acid [PMID 23724009]; aristolochic acid A [PMID 33212167]; belinostat [PMID 26272509, 27188386]; cisplatin [PMID 27392435]; copper(II) sulfate [PMID 19549813]; cyclosporin A [PMID 27989131]; dicrotophos [PMID 28302478]; dorsomorphin [PMID 27188386]; doxorubicin [PMID 29803840]; entinostat [PMID 26272509, 27188386]; genistein [PMID 20884965]; panobinostat [PMID 26272509, 27188386]; paracetamol [PMID 22230336, 33387578]; phenylmercury acetate [PMID 26272509, 27188386]; pirinixic acid [PMID 19710929]; temozolomide [PMID 31758290]; tunicamycin [PMID 29453283]; valproic acid [PMID 23179753, 24383497, 24935251, 25979313, 26272509, 27188386 and 2 more].